Anti-oxidant and anti-thrombotic activity of Vitamin D and Resveratrol in COVID-19
Comparison of Vitamin D and Resveratrol Performances in COVID-19. Cristina Russo, et al. Nutrients. 2023 Jun;15(11). PMC10255599, F3

Anti-oxidant and anti-thrombotic activity of Vitamin D and Resveratrol in COVID-19. Oxidative stress affects platelet function. Adhesion molecules, complements, and procoagulant factors trigger endothelial dysfunction, increased leukocyte and platelet reactivity, and activation of coagulation. Vitamin D/VDR prevents ROS-mediated activation of NLRP3 by Nrf2 translocation to the nucleus, inducing its transcriptional activity for antioxidant enzymes to inhibit oxidative stress. Vitamin D increases the levels of SERPINC1 transcripts and antithrombin. Resveratrol moderates ROS and NOS, inhibits arachidonic acid metabolism and hampers Ca2+ entry into platelets. Resveratrol exerts antithrombotic properties by increasing the activity of nitric oxide endothelial synthase (eNOS) and NO levels. Resveratrol-induced NO production results from its direct interaction with SIRT1 and Nrf2. Resveratrol exerts anti-inflammatory effects inhibiting HMGB1-mediated signaling pathway. Abbreviations: Ca2+—Calcium ion; eNOS—nitric oxide endothelial synthase; HMGB1—high-mobility group box 1; NET—neutrophil extracellular traps; NLRP3—NLR family pyrin-domain-containing 3; NOS—nitric oxide synthase; Nrf2—nuclear factor erythroid-2-related factor 2; ROS—reactive oxygen species; SERPINC1—serpin family C member 1; VDR—vitamin D receptor

Automatic matches of the figure's words to Homo sapiens gene names (unchecked): SERPINC1, VDR, NLRP3, HMGB1
